Fatty acid biosynthesis (heptadecanoic acid in Acinetobacter baumannii ATCC 19606 = CIP 70.34 = JCM 6841
Subsystem of Curated model of A. baumannii ATCC 19606 (BioModels MODEL2406250008), a genome-scale metabolic model of Acinetobacter baumannii ATCC 19606 = CIP 70.34 = JCM 6841. It holds 1 reaction and 8 genes.

- Propanoyl-[acyl-carrier protein] + 7 Malonyl-[acyl-carrier protein] + 14 NADPH → 14 NADP+ + Heptadecanoyl-[acyl-carrier protein] + 7 CO2 + 7 Acyl-carrier protein in the cytoplasm. synthesis of heptadecanoyl-[acyl-carrier protein] (EC 1.1.1.100, 1.3.1.9, 2.3.1.41, 2.3.1.180, 4.2.1.-), encoded by PROKKA_03462 and PROKKA_00604 and (PROKKA_03267 or PROKKA_02588 or PROKKA_02772 or PROKKA_00377) and PROKKA_00091 and PROKKA_02657.

Genes: PROKKA_03462, PROKKA_00604, PROKKA_03267, PROKKA_02588, PROKKA_02772, PROKKA_00377, PROKKA_00091, PROKKA_02657